dihydroxyfumarate decarboxylase
EC 4.1.1.54
Class: Lyases > Carbon-carbon lyases > Carboxy-lyases
Systematic name: dihydroxyfumarate carboxy-lyase (2-hydroxy-3-oxopropanoate-forming)
Also called: dihydroxyfumarate carboxy-lyase; dihydroxyfumarate carboxy-lyase (tartronate-semialdehyde-forming)

## Reaction
- dihydroxyfumarate = 2-hydroxy-3-oxopropanoate + CO2

## Reactions in KEGG
- Dihydroxyfumarate <=> 2-Hydroxy-3-oxopropanoate + CO2 (R03127)

## Substrates
- dihydroxyfumarate

## Products
- 2-hydroxy-3-oxopropanoate; CO2

## Pathways
- Glyoxylate and dicarboxylate metabolism (map00630)
- Metabolic pathways (map01100)

## History
- EC 4.1.1.54 created 1972

## References
- Fukumaga K. Metabolism of dihydroxyfumarate, hydroxypyruvate, and their related compounds. I. Enzymic formation of xylulose in liver. J Biochem (Tokyo) 47:741-754 (1960)
